Pathway figure: Emerging roles of cardiolipin remodeling in mitochondrial dysfunction associated with diabetes, obesity, and cardiovascular diseases
Paper: Emerging roles of cardiolipin remodeling in mitochondrial dysfunction associated with diabetes, obesity, and cardiovascular diseases. Yuguang Shi. J Biomed Res. 2010 Jan;24(1):6-15. PMC3596530, F1

Caption: . CL biosynthetic and remodeling pathways. The indicated reactions of CL biosynthetic pathway are catalyzed by the following enzymes: CTP-phosphatidic acid cytidylytransferase (CPC), phosphatidylglycerolphosphate synthase (PGS), phosphatidylglycerolphosphate phosphatase (PP), and CL synthase (CLS). In addition to CL synthesis, CLS is also involved in phosphatidylglycerol remodeling by catalyzing acylation of lysophosphatidylglycerol (LPG) to phosphatidylglycerol. Phosphatidylglycerol remodeling can also by catalyzed by LPG acyltransferase (LPGAT1). The CL remodeling pathway is catalyzed by phospholipase (cPLA) and acyl-CoA:lysoCL acyltransferase (ALCAT).
